S 4048
Mus musculus, Comparative Toxicogenomics Database, MeSH C403582

S 4048 results in decreased activity of protein:
- Slc37a4 (PMID 31974165)

Interactions in context:
- [Glucose co-treated with S 4048] results in increased expression of G6PC1 mRNA (PMID 31974165)
- [Glucose co-treated with S 4048] results in increased expression of GPD2 mRNA (PMID 31974165)
- [Glucose co-treated with S 4048] results in increased expression of MLXIPL mRNA (PMID 31974165)
- [PRKAA1 gene mutant form co-treated with PRKAA2 gene mutant form] affects the susceptibility to [Dihydroxyacetone co-treated with S 4048] (PMID 31974165)
- [[PRKAA1 gene mutant form co-treated with PRKAA2 gene mutant form] affects the susceptibility to [Dihydroxyacetone co-treated with S 4048]] which results in decreased abundance of Adenosine Triphosphate (PMID 31974165)
- [PRKAA1 gene mutant form co-treated with PRKAA2 gene mutant form] affects the susceptibility to [Glucose co-treated with S 4048] (PMID 31974165)
- [[PRKAA1 gene mutant form co-treated with PRKAA2 gene mutant form] affects the susceptibility to [Glucose co-treated with S 4048]] which results in decreased abundance of Adenosine Triphosphate (PMID 31974165)
- [[PRKAA1 gene mutant form co-treated with PRKAA2 gene mutant form] affects the susceptibility to [Glucose co-treated with S 4048]] which results in increased abundance of Glucose-6-Phosphate (PMID 31974165)

Effects on cell and tissue processes:
- [[Glucose co-treated with S 4048 co-treated with Metformin] results in increased positive regulation of protein autophosphorylation] which results in increased AMP-activated protein kinase activity, in Liver, Hepatocytes, Cells, Cultured (PMID 31974165)
- [[[Glucose co-treated with S 4048] results in increased susceptibility to 4-hydroxy-3-(4-(2-hydroxyphenyl)phenyl)-6-oxo-7H-thieno(2,3-b)pyridine-5-carbonitrile] which results in increased positive regulation of protein autophosphorylation] which results in increased AMP-activated protein kinase activity, in Liver, Hepatocytes, Cells, Cultured (PMID 31974165)
- Ammonium Chloride inhibits the reaction [[Glucose co-treated with S 4048] results in increased glucose 6-phosphate metabolic process], in Liver, Hepatocytes, Cells, Cultured (PMID 31974165)
- Ammonium Chloride inhibits the reaction [[[Glucose co-treated with S 4048] results in increased glucose 6-phosphate metabolic process] which results in increased abundance of Glucose-6-Phosphate], in Liver, Hepatocytes, Cells, Cultured (PMID 31974165)
- [Glucose co-treated with S 4048] affects glucose 6-phosphate metabolic process, in Liver, Hepatocytes, Cells, Cultured (PMID 31974165)
- [[Glucose co-treated with S 4048] affects glucose 6-phosphate metabolic process] which results in increased abundance of Glucose-6-Phosphate, in Liver, Hepatocytes, Cells, Cultured (PMID 31974165)
- Metformin inhibits the reaction [[Glucose co-treated with S 4048] results in increased glucose 6-phosphate metabolic process], in Liver, Hepatocytes, Cells, Cultured (PMID 31974165)
- Metformin inhibits the reaction [[[Glucose co-treated with S 4048] results in increased glucose 6-phosphate metabolic process] which results in increased abundance of Glucose-6-Phosphate], in Liver, Hepatocytes, Cells, Cultured (PMID 31974165)
- S 4048 results in decreased glucose 6-phosphate metabolic process, in Liver, Hepatocytes, Cells, Cultured (PMID 31974165)
- [S 4048 results in decreased glucose 6-phosphate metabolic process] which results in increased abundance of Glucose-6-Phosphate, in Liver, Hepatocytes, Cells, Cultured (PMID 31974165)
- Metformin promotes the reaction [[Glucose co-treated with S 4048] results in increased glyceraldehyde-3-phosphate metabolic process], in Liver, Hepatocytes, Cells, Cultured (PMID 31974165)
- Metformin promotes the reaction [[[Glucose co-treated with S 4048] results in increased glyceraldehyde-3-phosphate metabolic process] which results in increased abundance of Glyceraldehyde 3-Phosphate metabolite], in Liver, Hepatocytes, Cells, Cultured (PMID 31974165)
- [Glucose co-treated with S 4048] results in increased glycerol-3-phosphate metabolic process, in Liver, Hepatocytes, Cells, Cultured (PMID 31974165)
- [[Glucose co-treated with S 4048] results in increased glycerol-3-phosphate metabolic process] which results in increased abundance of alpha-glycerophosphoric acid, in Liver, Hepatocytes, Cells, Cultured (PMID 31974165)
- [Glucose co-treated with S 4048 co-treated with Metformin] results in increased positive regulation of protein autophosphorylation, in Liver, Hepatocytes, Cells, Cultured (PMID 31974165)
- [[Glucose co-treated with S 4048] results in increased susceptibility to 4-hydroxy-3-(4-(2-hydroxyphenyl)phenyl)-6-oxo-7H-thieno(2,3-b)pyridine-5-carbonitrile] which results in increased positive regulation of protein autophosphorylation, in Liver, Hepatocytes, Cells, Cultured (PMID 31974165)
